Renin-angiotensin-aldosterone system (RAAS)
Organism: Homo sapiens. WikiPathways WP4756.
Classified as: ACE inhibitor drug pathway; renin-angiotensin cascade pathway; aldosterone biosynthetic pathway; angiotensin signaling pathway; hypertension

The pathway leading angiotensinogen to aldosterone

How the pathway is wired (the order is not curated; it follows the arrows of the diagram):
1. AGT -> Angiotensin I (catalysed by REN)
2. Angiotensin I => Angiotensin II (catalysed by CMA1; PMID 18035185)
3. Angiotensin I => Angiotensin II (catalysed by ACE)
4. Angiotensin I => Angiotensin II (catalysed by CTSG; PMID 18035185)
5. Angiotensin II binds AGTR2
6. Angiotensin II binds AGTR1
7. AGTR1 stimulates GNAQ
8. GNAQ stimulates PLCB2
9. PLCB2 stimulates IP3
10. IP3 stimulates (ITPR1, ITPR2, ITPR3)
11. (ITPR1, ITPR2, ITPR3) stimulates Ca²⁺
12. Ca²⁺ stimulates (CALML5, CALM1, CALML6, CALML3, CALML4, CALM2, CALM3)
13. (CALML5, CALM1, CALML6, CALML3, CALML4, CALM2, CALM3) stimulates (CAMK1D, CAMK1G, CAMK4, CAMK2A, CAMK2B, CAMK2D, CAMK2G, CAMK1)
14. (CAMK1D, CAMK1G, CAMK4, CAMK2A, CAMK2B, CAMK2D, CAMK2G, CAMK1) stimulates (ATF6B, ATF2, ATF1, CREB5, CREB3L4, CREB3L3, CREB3L2, CREB3L1, CREB3, CREB1, ATF4)
15. (ATF6B, ATF2, ATF1, CREB5, CREB3L4, CREB3L3, CREB3L2, CREB3L1, CREB3, CREB1, ATF4) stimulates STAR
16. (ATF6B, ATF2, ATF1, CREB5, CREB3L4, CREB3L3, CREB3L2, CREB3L1, CREB3, CREB1, ATF4) stimulates CYP11B2
17. ACE inhibitor -| ACE
18. AGTR1 inhibitor -| AGTR1
19. Cholesterol => Pregnenolone (catalysed by STAR, CYP11A1)
20. Pregnenolone => Progesterone (stimulated by HSD3B1, HSD3B2)
21. Progesterone => 11-Deoxycorticosterone (stimulated by CYP21A2; PMID 15947886)
22. 11-Deoxycorticosterone => Corticosterone (catalysed by CYP11B2; PMID 15947886)
23. Corticosterone => 18-Hydroxycorticosterone (catalysed by CYP11B2; PMID 15947886)
24. 18-Hydroxycorticosterone => Aldosterone (catalysed by CYP11B2; PMID 15947886)

Members (44): CYP11A1, HSD3B2, STAR, CALML5, CAMK1D, CYP21A2, CYP11B2, CALM1, CALML6, ITPR1, CALML3, CTSG, CALML4, ITPR2, HSD3B1, ITPR3, CALM2, PLCB2, CMA1, REN, ATF6B, AGT, ACE, CALM3, GNAQ, AGTR2, AGTR1, CAMK1G, CAMK4, CAMK2A, CAMK2B, CAMK2D, CAMK2G, CAMK1, ATF2, ATF1, CREB5, CREB3L4, CREB3L3, CREB3L2, CREB3L1, CREB3, CREB1, ATF4

Compounds: 18-Hydroxycorticosterone, IP3, Corticosterone, 11-Deoxycorticosterone, Progesterone, Cholesterol, Angiotensin II, Angiotensin I, ACE inhibitor, AGTR1 inhibitor, Pregnenolone, Ca²⁺, Aldosterone

Diagram labels: Molecular initiating events
Literature for components:
- ACE: PMID 15174896
- AGTR2: PMID 18035185
- Aldosterone: PMID 15134803
References:
- Athyros VG et al. (2007) Angiotensin II reactivation and aldosterone escape phenomena in renin-angiotensin-aldosterone system blockade: is oral renin inhibition the solution? Expert Opin Pharmacother. PMID 17376010
- Schwartz GL et al. (2004) Pharmacogenetics of antihypertensive drug responses. Am J Pharmacogenomics. PMID 15174896
- Williams GH (2005) Aldosterone biosynthesis, regulation, andclassical mechanism of action. Heart Fail Rev. PMID 15947886
- McDowell SE et al. (2006) Systematic review and meta-analysis of ethnic differences in risks of adverse reactions to drugs used in cardiovascular medicine. BMJ. PMID 16679330
- Bassett MH et al. (2004) The regulation of aldosterone synthase expression. Mol Cell Endocrinol. PMID 15134803
- Weir MR (2007) Effects of renin-angiotensin system inhibition on end-organ protection: can we do better? Clin Ther. PMID 18035185